Regulon: LysR regulon
Organism: Yersinia pestis KIM
Source: RegPrecise 3
Regulator type: Transcription factor
Size: 2 genes in 2 operons
Method: comparative genomics reconstruction; positions are relative to the first gene's start codon
Biological process: Lysine biosynthesis
Effector: LL-2,6-Diaminopimelate
Regulator family: LysR
Regulator locus tag: y3185
Regulog: LysR - Enterobacteriales

Regulated operons:
- lysR. Site: CTATTCATTTATGATATG at -55 (score 5.5). Genes: lysR (y3185): Transcriptional activator protein LysR.
- lysA. Site: CATATCATAAATGAATAG at -177 (score 5.5). Genes: lysA (y3184): Diaminopimelate decarboxylase (EC 4.1.1.20).
